SBML model, repository sybila/biodivine-boolean-models: T-LGL Survival Network 2011 Reduced Network

Publication: PMID 22102804

The blood cancer T cell large granular lymphocyte (T-LGL) leukemia is a chronic disease characterized by a clonal proliferation of cytotoxic T cells. As no curative therapy is yet known for this disease, identification of potential therapeutic targets is of immense importance. In this paper, we perform a comprehensive dynamical and structural analysis of a network model of this disease. By employing a network reduction technique, we identify the stationary states (fixed points) of the system, representing normal and diseased (T-LGL) behavior, and analyze their precursor states (basins of attraction) using an asynchronous Boolean dynamic framework. This analysis identifies the T-LGL states of 54 components of the network, out of which 36 (67%) are corroborated by previous experimental evidence and the rest are novel predictions. We further test and validate one of these newly identified states experimentally. Specifically, we verify the prediction that the node SMAD is over-active in leukemic T-LGL by demonstrating the predominant phosphorylation of the SMAD family members Smad2 and Smad3. Our systematic perturbation analysis using dynamical and structural methods leads to the identification of 19 potential therapeutic targets, 68% of which are corroborated by experimental evidence. The novel therapeutic targets provide valuable guidance for wet-bench experiments. In addition, we successfully identify two new candidates for engineering long-lived T cells necessary for the delivery of virus and cancer vaccines. Overall, this study provides a bird's-eye-view of the avenues available for identification of therapeutic targets for similar diseases through perturbation of the underlying signal transduction network.

Compartments: cytosol

Species
- sFas: symbol S_1; initial 0; levels 0-1. Fas (TNF receptor superfamily, member 6)
- Ceramide : symbol S_2; initial 0; levels 0-1. Ceramide, a small molecule for more info: http://www.ncbi.nlm.nih.gov/mesh/68002518
- Apoptosis : symbol S_3; initial 0; levels 0-1. Cell death
- BID : symbol S_4; initial 0; levels 0-1. BH3 interacting domain death agonist [Homo sapiens (human)] UniProt Accession ID: P55957 Gene Name: BID Gene ID: 637
- DISC : symbol S_5; initial 0; levels 0-1. Death inducing signaling complex UniProt AcessionID: O14763 For more info: http://www.ncbi.nlm.nih.gov/mesh/?term=death+inducing+signaling+complex
- Fas: symbol S_6; initial 0; levels 0-1. Fas (TNF receptor superfamily, member 6) Uniprot ID: P25445
- TCR: symbol S_7; initial 0; levels 0-1. Zeta-chain (TCR) associated protein kinase 70kDa [Homo sapiens(human)] UniProt ID: Q6ISU1 Gene Name: ZAP70 NCBI Gene ID: 7535 T Cell Receptor complex coreceptors in CD8 cells For more info: http://www.ncbi.nlm.nih.gov/mesh/68019672
- MCL1: symbol S_8; initial 0; levels 0-1. myeloid cell leukemia sequence 1 (BCL2-related) UniProt AccessionID: Q07820 For more info: http://www.ncbi.nlm.nih.gov/mesh/67579095
- CREB: symbol S_9; initial 0; levels 0-1. cAMP responsive element binding protein 1 Cyclic AMP-responsive element-binding protein 1 UniProt ID: P16220 Gene Name: CREB1 Gene ID: 1385
- IFNG : symbol S_10; initial 0; levels 0-1. Interferon, gamma [Homo sapiens(human)] UniProt Accession ID: P01579 Gene Name: IFNG NCBI Gene ID: 3458
- GPCR : symbol S_11; initial 0; levels 0-1. G protein coupled receptors (mouse) UniProt AccessionID: P35413
- SMAD : symbol S_12; initial 0; levels 0-1. small mothers against decapentaplegic 2 UniProt AccessionID: Q15796 small mothers against decapentaplegic 3 UniProt AccessionID: P84022 (MAPK Network [1]) SMAD family member 4 small mothers against decapentaplegic 4 9 UniProt AccessionID: Q13485 Gene Name: SMAD4 Gene ID: 408
- FLIP : symbol S_13; initial 0; levels 0-1. FLICE inhibitory protein/ CASP8 and FADD-like apoptosis regulator For more info: http://www.ncbi.nlm.nih.gov/mesh/68053446
- Caspase: symbol S_14; initial 0; levels 0-1. Caspase3, Apoptosis cysteine related peptidase UniProt Accession ID: P42574
- CTLA4 : symbol S_15; initial 0; levels 0-1. cytotoxic T-lymphocyte-associated protein 4 UniProt AccessionID: P16410 Gene Name: CTLA4 Gene ID: 1493 For more info: http://www.ncbi.nlm.nih.gov/mesh/67556706
- P2: symbol S_16; initial 0; levels 0-1. T cell activation signal stimulation
- IAP : symbol S_17; initial 0; levels 0-1. baculoviral IAP repeat-containing 2 (BIRC2) UniProt Accession ID: Q13490 baculoviral IAP repeat-containing 3 (BIRC3) UniProt Accession ID: Q13489 baculoviral IAP repeat-containing 4 (BIRC4)
- S1P: symbol S_18; initial 0; levels 0-1. Sphingosine-1-phosphate PubChem ID: 5283560 Molecular Formula: C18H38NO5P Molecular Weight: 379.471782

Logical rules
- sFas: level 1 if S_18 = 1 and not (S_3 = 1); otherwise 0
   inputs: S1P (activates), Apoptosis  (inhibits)
   S1P activates sFas. Apoptosis inhibits sFas and is dominant to S1P.
- Ceramide : level 1 if S_6 = 1 and not (S_3 = 1 or S_18 = 1); otherwise 0
   inputs: Fas (activates), S1P (inhibits), Apoptosis  (inhibits)
   Fas activates Ceramide. Apoptosis and S1p inhibit Ceramide and are dominant to Fas.
- Apoptosis : level 1 if S_14 = 1 or S_3 = 1; otherwise 0
   inputs: Caspase (activates), Apoptosis  (activates)
   Apoptosis and Caspase activate Apoptosis.
- BID : level 1 if not (S_8 = 1 or S_3 = 1); otherwise 0
   inputs: MCL1 (inhibits), Apoptosis  (inhibits)
   Apoptosis and MCL1 inhibits BID.
- DISC : level 1 if S_6 = 1 and not (S_13 = 1 or S_3 = 1) or S_2 = 1 and not (S_3 = 1); otherwise 0
   inputs: Fas (activates), Ceramide  (activates), Apoptosis  (inhibits), FLIP  (inhibits)
   Fas and Ceramide activate DISC. Apoptosis inhibits DISC and is dominant to both Fas and Ceramide. FLIP inhibits DISC and is dominant to Fas.'
- Fas: level 1 if not (S_3 = 1 or S_1 = 1); otherwise 0
   inputs: Apoptosis  (inhibits), sFas (inhibits)
   Apoptosis and sFas inhibit Fas.
- TCR: level 1 if not (S_3 = 1 or S_15 = 1); otherwise 0
   inputs: CTLA4  (inhibits), Apoptosis  (inhibits)
   Apoptosis and CTLA4 inhibit TCR.
- MCL1: level 1 if not (S_3 = 1 or S_5 = 1); otherwise 0
   inputs: DISC  (inhibits), Apoptosis  (inhibits)
   Apoptosis and DISC inhibit MCL1.
- CREB: level 1 if S_10 = 1 and not (S_3 = 1); otherwise 0
   inputs: IFNG  (activates), Apoptosis  (inhibits)
   IFNG activates CREB. Apoptosis inhibits CREB and is dominant to IFNG.
- IFNG : level 1 if not (S_16 = 1 or S_3 = 1 or S_12 = 1); otherwise 0
   inputs: P2 (inhibits), SMAD  (inhibits), Apoptosis  (inhibits)
   Apoptosis, SMAD, and P2 inhibit IFNG.
- GPCR : level 1 if S_18 = 1 and not (S_3 = 1); otherwise 0
   inputs: S1P (activates), Apoptosis  (inhibits)
   Sip activates GPCR. Apoptosis inhibits GPCR and is dominant to SiP.
- SMAD : level 1 if S_11 = 1 and not (S_3 = 1); otherwise 0
   inputs: GPCR  (activates), Apoptosis  (inhibits)
   GPCR activates SMAD. Apoptosis inhibits SMAD and is dominant to GPCR.
- FLIP : level 1 if not (S_3 = 1 or S_5 = 1); otherwise 0
   inputs: DISC  (inhibits), Apoptosis  (inhibits)
   Apoptosis and DISC inhibit FLIP.
- Caspase: level 1 if S_4 = 1 and not (S_17 = 1 or S_3 = 1) or S_5 = 1 and not (S_3 = 1); otherwise 0
   inputs: DISC  (activates), IAP  (inhibits), BID  (activates), Apoptosis  (inhibits)
   DISC and BID activate Caspase. Apoptosis inhibits Caspase and is dominant to DISC and BID. IAP inhibits Caspase and is dominant to BID.
- CTLA4 : level 1 if S_7 = 1 and not (S_3 = 1); otherwise 0
   inputs: TCR (activates), Apoptosis  (inhibits)
   TCR activates CTLA4. Apoptosis inhibits CTLA4 and is dominant to TCR.
- P2: level 1 if S_10 = 1 and not (S_3 = 1) or S_16 = 1 and not (S_3 = 1); otherwise 0
   inputs: P2 (activates), IFNG  (activates), Apoptosis  (inhibits)
   P2 and IFNG activate P2. Apoptosis inhibits P2 and is dominant to P2 and IFNG.
- IAP : level 1 if not (S_4 = 1 or S_3 = 1); otherwise 0
   inputs: BID  (inhibits), Apoptosis  (inhibits)
   Apoptosis and BID inhibit IAP.
- S1P: level 1 if not (S_3 = 1 or S_2 = 1); otherwise 0
   inputs: Ceramide  (inhibits), Apoptosis  (inhibits)
   Apoptosis and Ceramide inhibit S1P.